SMARCAL1 (SWI/SNF related, matrix associated, actin dependent regulator of chromatin, subfamily a-like 1)
Signalling relations curated in SPIKE. Organism: Homo sapiens.

Upstream: ATR activates (+) SMARCAL1 by phosphorylation [Liu 2011, PMID 21558276]
Upstream: ATM activates (+) SMARCAL1 by phosphorylation [Liu 2011, PMID 21558276] [Postow 2009, PMID 19841479]
Upstream: RPA activates (+) SMARCAL1 by physical interaction [Yusufzai 2009, PMID 19793863]
Interacts with: RPA (IP) [PMID 19793862]; RPA2 (IP) [PMID 19793862]